cell growth-regulating nucleolar protein
KEGG ortholog K15263
Symbol: LYER

[Functional classification]
- KEGG Orthology (KO) > Brite Hierarchies > Protein families: genetic information processing > Transcription factors
- KEGG Orthology (KO) > Brite Hierarchies > Protein families: genetic information processing > Ribosome biogenesis
- Transcription factors > Eukaryotic type > Zinc finger > Cys2HisCys zinc factors
- Ribosome biogenesis > Eukaryotic type > Other ribosome biogenesis factors

[Genes in model organisms]
- Homo sapiens (human): LYAR
- Mus musculus (house mouse): Lyar
- Drosophila melanogaster (fruit fly): CG12909
- Caenorhabditis elegans (nematode): C16C10.8
- Saccharomyces cerevisiae (budding yeast): YCR087C-A
- Arabidopsis thaliana (thale cress): AT2G19385
- Rattus norvegicus (rat): Lyar
- Danio rerio (zebrafish): lyar
- Schizosaccharomyces pombe (fission yeast): SPOM_SPBC215.06C
- Oryza sativa japonica (Japanese rice): 4324202

[References]
- Su L et al. LYAR, a novel nucleolar protein with zinc finger DNA-binding motifs, is involved in cell growth regulation. Genes Dev 7:735-48 (1993) PMID:8491376
